MNXR154269: Acyl-COA: diacylglycerol acyltransferase (16:1(9Z)/22:6(4Z,7Z,10Z,13Z,16Z,19Z)/16:4(6Z,9Z,12Z,15Z))

Reaction: 1,2-Diacyl-sn-glycerol(16:1(9Z)/22:6(4Z,7Z,10Z,13Z,16Z,19Z)) + (6Z,9Z,12Z,15Z)-hexadecatetraenoyl-CoA (C16:4) = Triacylglycerol (16:1(9Z)/22:6(4Z,7Z,10Z,13Z,16Z,19Z)/16:4(6Z,9Z,12Z,15Z)) + CoA
Not balanced or not checked.
Compounds:
- 1,2-Diacyl-sn-glycerol(16:1(9Z)/22:6(4Z,7Z,10Z,13Z,16Z,19Z)) (MNXM1091530; biggM:12dgr1619Z226n3)
- (6Z,9Z,12Z,15Z)-hexadecatetraenoyl-CoA (C16:4) (MNXM1093117; biggM:hd691215coa)
- Triacylglycerol (16:1(9Z)/22:6(4Z,7Z,10Z,13Z,16Z,19Z)/16:4(6Z,9Z,12Z,15Z)) (MNXM1094212; biggM:tag1619Z226n3164n1)
- CoA (MNXM727276; chebi:57287), C21H32N7O16P3S, charge -4, SMILES CC(C)(COP(=O)([O-])OP(=O)([O-])OC[C@H]1O[C@@H](N2C=NC3=C2N=CN=C3N)[C@H](O)[C@@H]1OP(=O)([O-])[O-])[C@@H](O)C(=O)NCCC(=O)NCCS

The same reaction in each source database:
- BiGG ACOADAGAT_HDE_DHA_HDTTE_c (Acyl-COA: diacylglycerol acyltransferase (16:1(9Z)/22:6(4Z,7Z,10Z,13Z,16Z,19Z)/16:4(6Z,9Z,12Z,15Z))): Coenzyme A + Triacylglycerol (16:1(9Z)/22:6(4Z,7Z,10Z,13Z,16Z,19Z)/16:4(6Z,9Z,12Z,15Z)) = 1,2-Diacyl-sn-glycerol(16:1(9Z)/22:6(4Z,7Z,10Z,13Z,16Z,19Z)) + (6Z,9Z,12Z,15Z)-hexadecatetraenoyl-CoA (C16:4)
